Organism: Bos taurus
Type: enzyme
General function: Involved in voltage-gated chloride channel activity

Associated metabolites:
Chlorine

Protein: Chloride intracellular channel 2 (gene CLIC2, UniProt A2VE46, BMDBP01843)